A lipid-related gene of Danio rerio (LIPID MAPS Proteome Database).

GO function: phosphoric diester hydrolase activity (IEA)
GO process: lipid metabolic process (IEA)
Domains: PLC-like phosphodiesterase, TIM beta/alpha-barrel domain; Phospholipase C, phosphatidylinositol-specific , X domain

Name of this entry: plcxd3, phosphatidylinositol-specific phospholipase C, X domain containing 3 (Danio rerio).